Receptor: PCDHB11
Organism: Homo sapiens
Protein name: Protocadherin beta-11

Ligands in cell-cell communication lists:
PCDHB11 (Protocadherin beta-11): listed by CellChatDB v2, ConnectomeDB2025; PCDH signalling; cell-cell contact; PMID 35253643, 32694982, 27068704